GRIK5 (glutamate receptor, ionotropic, kainate 5)
Signalling relations curated in SPIKE. Organism: Homo sapiens.

Interacts with: MLF1 (IP) [PMID 16169070]; GPAA1 (IP) [PMID 16169070]; GOLM1 (IP) [PMID 16169070]; LRSAM1 (IP) [PMID 16169070, 16713569]